Possible Homo sapiens genes, matched automatically to the figure's text: C2, C4A, C3
Possible Mus musculus genes, matched automatically to the figure's text: C2, C4a, C3, C7, C6, C9, ba

Caption: Complement activation pathways. The classical pathway is activated by the binding of antibody-antigen complex with the C1 esterase complex (C1qC1rC1s), which then forms C3 convertase (C4b2a). The lectin pathway is initiated by the binding of mannose-binding lectin with mannose residues on pathogen surfaces, which activates mannose-associated serine proteases (MASPs) to form the same C3 convertase (C4b2a). The alternative pathway is triggered directly by antigen and also through spontaneous autoactivation, leading to the formation of a similar C3 convertase (C3bBb). These C3 convertases hydrolyze C3 to yield the C5 convertases (C4b2a3b and C3bBbC3b, respectively), which culminates in the generation of C5b-9 or MAC (membrane attack complex).
Paper: Targeting the Complement Cascade in the Pathophysiology of COVID-19 Disease. Nicole Ng, et al. J Clin Med. 2021 May;10(10):2188. PMC8158769, F1
Pathway figure: Targeting the Complement Cascade in the Pathophysiology of COVID-19 Disease
